MNXR195296: 5-(carboxyamino)imidazole ribonucleotide mutase

Reaction: PurE + 4-Nitroaminoimidazole ribonucleotide = Enzyme-ligand complex
Not balanced or not checked.
EC numbers: 5.4.99.18 (5-(carboxyamino)imidazole ribonucleotide mutase)

The same reaction in each source database:
- SABIO-RK 15936: PurE + 4-Nitroaminoimidazole ribonucleotide = Enzyme-ligand complex
